# Tamuzimod (USAN/INN)
KEGG drug D12897

[Properties]
  Formula: C21H13Cl3F3N5O3
  Exact mass: 545.0036
  Mol weight: 546.71

[Efficacy]
  Immunomodulator

[Targets]
  S1PR1

[Pathways of the targets]
  Sphingolipid signaling pathway (hsa04071)
  Neuroactive ligand-receptor interaction (hsa04080)
  Efferocytosis (hsa04148)

[Classification]
  Target-based classification of drugs > G Protein-coupled receptors > Rhodopsin family > Sphingolipid > S1PR1

[Comment]
  Treatment of Inflammatory bowel disease

[Cross-references]
  CAS: 2097854-81-2
  PubChem: 497621310
